Organism: Fusarium sporotrichioides NRRL 3239
Core enzymes: TC (Tri5)

Genes, in cluster order
- TRI8 (AAK33077.1; 447 aa, -): esterase Tri8
- TRI7 (AAK33076.1; 441 aa, +): acetyltransferase Tri7
- TRI3 (AAK33072.1; 519 aa, +): acetyltransferase Tri3
- TRI4 (AAK33073.1; 520 aa, -): cytochrome P450 monooxygenase Tri4
- TRI6 (AAK33075.1; 217 aa, +): transcription factor Tri6
- TRI5 (AAK33074.1; 374 aa, +): terpene synthase Tri5
- TRI10 (AAK33069.1; 420 aa, +): transcription factor Tri10
- TRI9 (AAK33078.1; 43 aa, -): hypothetical protein Tri9
- TRI11 (AAK33070.1; 492 aa, -): cytochrome P450 monooxygenase Tri11
- TRI12 (AAK33071.1; 598 aa, -): major facilitator superfamily transporter Tri12
- TRI13 (AAN40834.1; 589 aa, -): cytochrome P450 monooxygenase Tri13
- TRI14 (AAN40835.1; 373 aa, +): hypothetical protein Tri14

References: PMID 7646028, PMID 7651333, PMID 8593041, PMID 9435078, PMID 10485289, PMID 11352533, PMID 12039755, doi:10.1006/fgbi.2001.1256

The cluster makes trichothecene (FunBGCs FBGC00047).